Alginate (cpd11949) in ModelSEED biochemistry

formula C6H7O6R2, charge -1, mass 178.0

Synonyms: (Alginate)n; (Alginate)n+1; Alginic acid; [alginate](n); [alginate](n+1)

KEGG C01768, G00316, G02561

Formed in:
- 2 GDP-D-mannuronate <=> 2 GDP + Alginate (rxn13805)
- (beta-D-Mannuronate)n <=> Alginate (rxn14315, EC 5.1.3.-)
- Polymannuronate <=> Alginate (rxn39918)
- [(1->4)-beta-D-mannuronosyl](n) <=> Alginate (rxn52113)
Consumed in:
- Alginate <=> Oligouronides (rxn06460, EC 4.2.2.3)
- Alginate <=> Oligouronide with 4-deoxy-alpha-L-erythro-hex-4-enopyranuronosyl group (rxn11993, EC 4.2.2.11, 4.2.2.3)
- Alginate <=> Epimerized Alginate Dimer (rxn13807)